MNXR177228: RXN-8427.c

Reaction: (-)-cuparene (MNXM13444) = (-)-alpha-cuprenene (MNXM737136)
Not balanced or not checked.
Compounds:
- (-)-cuparene (MNXM13444; metacycM:CPD-8244), C15H22, charge 0, SMILES CC1=CC=C([C@@]2(C)CCCC2(C)C)C=C1
- (-)-alpha-cuprenene (MNXM737136; chebi:63701), C15H24, charge 0, SMILES CC1=CC=C([C@@]2(C)CCCC2(C)C)CC1

The same reaction in each source database:
- ModelSEED rxn24916 (RXN-8427.c): (-)-alpha-Cuprenene = 2 H+ + (-)-cuparene
